Regulon: Rv0081 regulon
Species: Mycobacterium tuberculosis H37Rv
Database: CoryneRegNet 7
Regulator gene: HTH-type transcriptional regulator

Activated targets (107):
- Rv0188, transmembrane protein: experimental (Minch et al. 2015), PMID 25581030
- Rv0196, HTH-type transcriptional regulator: site GCGAGGAGTTCAT, experimental (Minch et al. 2015), PMID 25581030
Operon starting at Rv0207c
  - Rv0208c, tRNA (guanine-N(7)-)-methyltransferase: experimental (Minch et al. 2015), PMID 25581030
- Rv0293c, hypothetical protein: experimental (Minch et al. 2015), PMID 25581030
- Rv0331, dehydrogenase/reductase: experimental (Minch et al. 2015), PMID 25581030
- iniB (Rv0341), isoniazid inducible protein IniB: experimental (Minch et al. 2015), PMID 25581030
- icl1 (Rv0467), isocitrate lyase: experimental (Minch et al. 2015), PMID 25581030
Operon starting at Rv0492c
  - Rv0493c, hypothetical protein: experimental (Minch et al. 2015), PMID 25581030
- Rv0576, transcriptional regulator: site GGCGACGACTTCA, experimental (Minch et al. 2015), PMID 25581030
- Rv0579, hypothetical protein: experimental (Minch et al. 2015), PMID 25581030
- vapB28 (Rv0608), antitoxin VapB28: experimental (Minch et al. 2015), PMID 25581030
- Rv0654, carotenoid cleavage oxygenase: site GCGACAAGAAGAT, experimental (Minch et al. 2015), PMID 25581030
- Rv0695, mycofactocin system creatinine amidohydrolase family protein MftE: site CGAAGAGATGAACTT and CGAAGAGATGAACTT, experimental (Minch et al. 2015), PMID 25581030
- Rv0730, GCN5-like N-acetyltransferase: experimental (Minch et al. 2015), PMID 25581030
Operon starting at Rv0743c
  - Rv0744c, transcriptional regulator: experimental (Minch et al. 2015), PMID 25581030
- Rv0837c, hypothetical protein: experimental (Minch et al. 2015), PMID 25581030
- csoR (Rv0967), copper-sensing transcriptional repressor CsoR: site TGCGTGGACGTGATGAA, experimental (Minch et al. 2015), PMID 25581030
- Rv1048c, hypothetical protein: site TCGAGGTGATGAG, experimental (Minch et al. 2015), PMID 25581030
- Rv1190, hypothetical protein: experimental (Minch et al. 2015), PMID 25581030
- Rv1192, hypothetical protein: site GCGATGACATCG and GCGATGACATCG, experimental (Minch et al. 2015), PMID 25581030
- rfe (Rv1302), decaprenyl-phosphate N-acetylglucosaminephosphotransferase: site GCGATGAGG and GCGATGAGG, experimental (Minch et al. 2015), PMID 25581030
Operon starting at Rv1342c
  - lprD (Rv1343c), lipoprotein LprD: site GGCGATGAGGTCATG, experimental (Minch et al. 2015), PMID 25581030
- Rv1674c, transcriptional regulator: experimental (Minch et al. 2015), PMID 25581030
Operon starting at Rv1683
  - Rv1687c, ABC transporter ATP-binding protein: site AACATGACCTGATC, experimental (Minch et al. 2015), PMID 25581030
- mpg (Rv1688), 3-methyladenine DNA glycosylase: site GATGAGG--------TGAT, experimental (Minch et al. 2015), PMID 25581030
- lprJ (Rv1690), lipoprotein LprJ: site GAGGTGATGAGA, experimental (Minch et al. 2015), PMID 25581030
- mgtC (Rv1811), Mg2+ transport P-type ATPase MgtC: experimental (Minch et al. 2015), PMID 25581030
- erg3 (Rv1814), membrane-bound C-5 sterol desaturase: site GAAGTCATGATGTC, experimental (Minch et al. 2015), PMID 25581030
Operon starting at Rv1874
  - Rv1875, hypothetical protein: site TGCGCCGAGTTCAT, experimental (Minch et al. 2015), PMID 25581030
- Rv1920, membrane protein: experimental (Minch et al. 2015), PMID 25581030
Operon starting at Rv1933c
  - Rv1936, monooxygenase: site GGCGACGATCAGAT, experimental (Minch et al. 2015), PMID 25581030
- mce3R (Rv1963c), transcriptional repressor Mce3R: experimental (Minch et al. 2015), PMID 25581030
- yrbE3A (Rv1964), integral membrane protein: experimental (Minch et al. 2015), PMID 25581030
- Rv1975, hypothetical protein: site CGAGGTCATG, experimental (Minch et al. 2015), PMID 25581030
- Rv1985c, HTH-type transcriptional regulator: experimental (Minch et al. 2015), PMID 25581030
Operon starting at Rv1989c
  - Rv1990c, transcriptional regulator: experimental (Minch et al. 2015), PMID 25581030
- cmtR (Rv1994c), HTH-type transcriptional regulator CmtR: site CGAGGTGATG, experimental (Minch et al. 2015), PMID 25581030
Operon starting at Rv2028c
  - Rv2034, ArsR family HTH-type transcriptional repressor: site GCCGAGGACATG, experimental (Minch et al. 2015), PMID 25581030
- Rv2100, hypothetical protein: experimental (Minch et al. 2015), PMID 25581030
- PE22 (Rv2107), PE family protein PE22: experimental (Minch et al. 2015), PMID 25581030
- Rv2132, hypothetical protein: site GAGTCGAGGACATGCAGTC, experimental (Minch et al. 2015), PMID 25581030
- Rv2452c, hypothetical protein: site TCGACGAGATCAT and TCGACGAGATCAT, experimental (Minch et al. 2015), PMID 25581030
- Rv3076, hypothetical protein: experimental (Minch et al. 2015), PMID 25581030
Operon starting at Rv3109
  - moaD1 (Rv3112), molybdenum cofactor biosynthesis protein MoaD: experimental (Minch et al. 2015), PMID 25581030
- moaR1 (Rv3124), transcriptional regulator MoaR: site GAGATGAGATCG, experimental (Minch et al. 2015), PMID 25581030
Operon starting at Rv3139
  - fadE23 (Rv3140), acyl-CoA dehydrogenase FadE23: experimental (Minch et al. 2015), PMID 25581030
- Rv3142c, hypothetical protein: experimental (Minch et al. 2015), PMID 25581030
- Rv3180c, ribonuclease VapC45: site GTGATGACGACCTC, experimental (Minch et al. 2015), PMID 25581030
Operon starting at Rv3249c
  - rubB (Rv3250c), rubredoxin RubB: experimental (Minch et al. 2015), PMID 25581030
  - alkB (Rv3252c), transmembrane alkane 1-monooxygenase AlkB: experimental (Minch et al. 2015), PMID 25581030
- Rv3348, transposase: site TGAGACGATGAGGT, experimental (Minch et al. 2015), PMID 25581030
- Rv3502c, 3-oxoacyl-ACP reductase: site CGACGAGCAGAAGAGGTTT, experimental (Minch et al. 2015), PMID 25581030
Operon starting at Rv3526
  - Rv3527, hypothetical protein: site GAAGAGATGAC, experimental (Minch et al. 2015), PMID 25581030
Operon starting at Rv3540c
  - cyp125 (Rv3545c), steroid C26-monooxygenase: site CGTTGAGACGATGA, experimental (Minch et al. 2015), PMID 25581030
- fadA5 (Rv3546), acetyl-CoA acetyltransferase FadA: experimental (Minch et al. 2015), PMID 25581030
Operon starting at Rv3567c
  - kshB (Rv3571), 3-ketosteroid-9-alpha-hydroxylase reductase subunit: experimental (Minch et al. 2015), PMID 25581030
- Rv3675, membrane protein: experimental (Minch et al. 2015), PMID 25581030
Operon starting at Rv3733c
  - tgs2 (Rv3734c), diacyglycerol O-acyltransferase: site GATCTGATGATG, experimental (Minch et al. 2015), PMID 25581030
Operon starting at Rv3827c
  - Rv3830c, TetR family transcriptional regulator: experimental (Minch et al. 2015), PMID 25581030
- Rv3831, hypothetical protein: site ATGACGTTGACG, experimental (Minch et al. 2015), PMID 25581030
- Rv3844, transposase: site TGAGTAGATGAGCGCGA, experimental (Minch et al. 2015), PMID 25581030
- Rv3848, transmembrane protein: experimental (Minch et al. 2015), PMID 25581030
- bioF2 (Rv0032), 8-amino-7-oxononanoate synthase: site CGAGTTGATG, experimental (Minch et al. 2015), PMID 25581030
- Rv0076c, membrane protein: site GATGACGTGTTC, experimental (Minch et al. 2015), PMID 25581030
- gmhA (Rv0113), phosphoheptose isomerase: site TAGATGATCTTTT, experimental (Minch et al. 2015), PMID 25581030
Operon starting at Rv0114
  - hddA (Rv0115), D-alpha-D-heptose-7-phosphate kinase HddA: site AGGAGATGAGATCGCC, experimental (Minch et al. 2015), PMID 25581030
- Rv0474, HTH-type transcriptional regulator: site TGACGAGGACAT, experimental (Minch et al. 2015), PMID 25581030
Operon starting at Rv0501
  - cmaA2 (Rv0503c), cyclopropane mycolic acid synthase: experimental (Minch et al. 2015), PMID 25581030
- pks16 (Rv1013), polyketide synthase: experimental (Minch et al. 2015), PMID 25581030
- vapB32 (Rv1113), antitoxin VapB32: experimental (Minch et al. 2015), PMID 25581030
- Rv1129c, transcriptional regulator: experimental (Minch et al. 2015), PMID 25581030
- sigE (Rv1221), ECF RNA polymerase sigma factor SigE: site CGCCGAGGTGAT, experimental (Minch et al. 2015), PMID 25581030
Operon starting at Rv1255c
  - cyp130 (Rv1256c), cytochrome P450 Cyp130: site ATCTGATGATCTC, experimental (Minch et al. 2015), PMID 25581030
- Rv1265, hypothetical protein: site GGCGACGCGGTCATG, experimental (Minch et al. 2015), PMID 25581030
Operon starting at Rv1316c
  - alkA (Rv1317c), bifunctional regulatory protein/DNA repair enzyme AlkA: site CGTCGAGCCGACGATGTCG, experimental (Minch et al. 2015), PMID 25581030
Operon starting at Rv1318c
  - Rv1320c, adenylate cyclase: site AGTTGAACCGACGATGTCGAC, experimental (Minch et al. 2015), PMID 25581030
- fmt (Rv1406), methionyl-tRNA formyltransferase: site AGAAGAGGTGATG, experimental (Minch et al. 2015), PMID 25581030
- Rv1425, diacyglycerol O-acyltransferase: experimental (Minch et al. 2015), PMID 25581030
Operon starting at Rv1460
  - Rv1463, ABC transporter ATP-binding protein: experimental (Minch et al. 2015), PMID 25581030
Operon starting at Rv1530
  - Rv1533, monooxygenase: experimental (Minch et al. 2015), PMID 25581030
Operon starting at Rv2107
  - PPE36 (Rv2108), PPE family protein PPE36: experimental (Minch et al. 2015), PMID 25581030
- Rv2302, hypothetical protein: site GTGATGAGCACATC, experimental (Minch et al. 2015), PMID 25581030
- Rv2307A, hypothetical protein: experimental (Minch et al. 2015), PMID 25581030
- Rv2307c, hypothetical protein: experimental (Minch et al. 2015), PMID 25581030
Operon starting at Rv2313c
  - Rv2323c, hypothetical protein: site GGCGACGAGATC and GGCGACGAGATC, experimental (Minch et al. 2015), PMID 25581030
- smtB (Rv2358), HTH-type transcriptional regulator SmtB: site GATGAGATGGTC, experimental (Minch et al. 2015), PMID 25581030
Operon starting at Rv2498c
  - fadD35 (Rv2505c), fatty-acid--CoA ligase FadD35: site GAAGATGATCTCCTC, experimental (Minch et al. 2015), PMID 25581030
- Rv2516c, hypothetical protein: site GACGAGTCCATGATGAT, experimental (Minch et al. 2015), PMID 25581030
Operon starting at Rv2516c
  - Rv2517c, hypothetical protein: site GACGAGTCCATGATGAT and GACGAGTCCATGATGAT, experimental (Minch et al. 2015), PMID 25581030
- vapB17 (Rv2526), antitoxin VapB17: experimental (Minch et al. 2015), PMID 25581030
- vapC20 (Rv2549c), ribonuclease VapC20: site GGCGGCGAGTTCA, experimental (Minch et al. 2015), PMID 25581030
Operon starting at Rv2549c
  - vapB20 (Rv2550c), antitoxin VapB20: site GGCGGCGAGTTCA and GGCGGCGAGTTCA, experimental (Minch et al. 2015), PMID 25581030
- fadD9 (Rv2590), fatty-acid--CoA ligase FadD9: site CGCCGAGATCATGA, experimental (Minch et al. 2015), PMID 25581030
- Rv2633c, hypothetical protein: experimental (Minch et al. 2015), PMID 25581030
- Rv2712c, hypothetical protein: site GATGATGATGTAGTCG, experimental (Minch et al. 2015), PMID 25581030
- sthA (Rv2713), pyridine nucleotide transhydrogenase: experimental (Minch et al. 2015), PMID 25581030
- fadE20 (Rv2724c), acyl-CoA dehydrogenase FadE20: experimental (Minch et al. 2015), PMID 25581030
- Rv2827c, hypothetical protein: experimental (Minch et al. 2015), PMID 25581030
- esxQ (Rv3017c), ESAT-6 like protein EsxQ: experimental (Minch et al. 2015), PMID 25581030
- Rv3055, TetR family transcriptional regulator: experimental (Minch et al. 2015), PMID 25581030
- mmr (Rv3065), multidrug resistance protein Mmr: experimental (Minch et al. 2015), PMID 25581030
Operon starting at Rv3180c
  - Rv3181c, antitoxin VapB45: experimental (Minch et al. 2015), PMID 25581030
- lat (Rv3290c), L-lysine-epsilon aminotransferase: experimental (Minch et al. 2015), PMID 25581030
- Rv3371, diacyglycerol O-acyltransferase: experimental (Minch et al. 2015), PMID 25581030
- ddn (Rv3547), deazaflavin-dependent nitroreductase: site CATCGAGGCGATGAG, experimental (Minch et al. 2015), PMID 25581030
- ctpJ (Rv3743c), cation transporter ATPase J: experimental (Minch et al. 2015), PMID 25581030
- whiB6 (Rv3862c), transcriptional regulator WhiB6: experimental (Minch et al. 2015), PMID 25581030

Repressed targets (44):
- pcp (Rv0319), pyrrolidone-carboxylate peptidase: experimental (Minch et al. 2015), PMID 25581030
- Rv0323c, hypothetical protein: experimental (Minch et al. 2015), PMID 25581030
- Rv0324, transcriptional regulator: site ATCATGATGTCG and ATCATGATGTCG, experimental (Minch et al. 2015), PMID 25581030
Operon starting at Rv0350
  - grpE (Rv0351), stress response protein GrpE: site GATGAGGTTGTC, experimental (Minch et al. 2015), PMID 25581030
  - dnaJ1 (Rv0352), chaperone protein DnaJ: site GATGAGGTTGTC, experimental (Minch et al. 2015), PMID 25581030
Operon starting at Rv0402c
  - pks6 (Rv0405), membrane bound polyketide synthase: site TCGTAGAGAACATG, experimental (Minch et al. 2015), PMID 25581030
- mutT3 (Rv0413), 8-oxo-dGTP diphosphatase: site TCGTCGAGATGA and TCGTCGAGATGA, experimental (Minch et al. 2015), PMID 25581030
Operon starting at Rv1023
  - trcR (Rv1033c), two component transcriptional regulator TrcR: experimental (Minch et al. 2015), PMID 25581030
Operon starting at Rv0081
  - Rv0082, oxidoreductase: site GACGAGTTGAAGAATTT, experimental (Minch et al. 2015), PMID 25581030
- Rv0320, hypothetical protein: experimental (Minch et al. 2015), PMID 25581030
- Rv0397, hypothetical protein: site GGCGAAGAGGTG, experimental (Minch et al. 2015), PMID 25581030
- mmpS2 (Rv0506), membrane protein MmpS2: site CGACGAGATCAT, experimental (Minch et al. 2015), PMID 25581030
- PE_PGRS7 (Rv0578c), PE-PGRS family protein PE_PGRS7: site GACGAGGTGAT, experimental (Minch et al. 2015), PMID 25581030
- PE_PGRS10 (Rv0747), PE-PGRS family protein PE_PGRS10: experimental (Minch et al. 2015), PMID 25581030
- Rv1424c, membrane protein: experimental (Minch et al. 2015), PMID 25581030
- Rv1672c, integral membrane transport protein: experimental (Minch et al. 2015), PMID 25581030
Operon starting at Rv2147c
  - Rv2148c, hypothetical protein: site TGATGACGACG, experimental (Minch et al. 2015), PMID 25581030
  - ftsZ (Rv2150c), cell division protein FtsZ: site TGATGACGACG, experimental (Minch et al. 2015), PMID 25581030
- PE_PGRS38 (Rv2162c), PE-PGRS family protein PE_PGRS38: experimental (Minch et al. 2015), PMID 25581030
- Rv2172c, hypothetical protein: experimental (Minch et al. 2015), PMID 25581030
Operon starting at Rv2189c
  - qcrB (Rv2196), ubiquinol-cytochrome C reductase cytochrome subunit B: site TCATGAGGTCGTC, experimental (Minch et al. 2015), PMID 25581030
- lipP (Rv2463), esterase/lipase LipP: site TGACGATTTGAT, experimental (Minch et al. 2015), PMID 25581030
Operon starting at Rv2592c
  - ruvC (Rv2594c), crossover junction endodeoxyribonuclease RuvC: site GCGAGGACTCGATGACGC, experimental (Minch et al. 2015), PMID 25581030
- Rv2809, hypothetical protein: experimental (Minch et al. 2015), PMID 25581030
- Rv3005c, hypothetical protein: site CGTCGAGGAGAT, experimental (Minch et al. 2015), PMID 25581030
- Rv3075c, hypothetical protein: site ATGATGATGTC, experimental (Minch et al. 2015), PMID 25581030
- Rv3096, hypothetical protein: site CGGCGAGGAGAT and CGGCGAGGAGAT, experimental (Minch et al. 2015), PMID 25581030
- Rv1075c, hypothetical protein: experimental (Minch et al. 2015), PMID 25581030
Operon starting at Rv1157c
  - Rv1158c, hypothetical protein: experimental (Minch et al. 2015), PMID 25581030
Operon starting at Rv1226c
  - Rv1230c, membrane protein: experimental (Minch et al. 2015), PMID 25581030
- Rv1435c, hypothetical protein: site GCGCAGAGATGATCACCT, experimental (Minch et al. 2015), PMID 25581030
- PE_PGRS26 (Rv1441c), PE-PGRS family protein PE_PGRS26: site CGACGATGACAT, experimental (Minch et al. 2015), PMID 25581030
- PE17 (Rv1646), PE family protein PE17: experimental (Minch et al. 2015), PMID 25581030
- PPE52 (Rv3144c), PPE family protein PPE52: site CGAGATGATG, experimental (Minch et al. 2015), PMID 25581030
Operon starting at Rv3145
  - nuoB (Rv3146), NADH-quinone oxidoreductase subunit B: site CGAGATGATG, experimental (Minch et al. 2015), PMID 25581030
  - nuoF (Rv3150), NADH-quinone oxidoreductase subunit F: site CGAGATGATG, experimental (Minch et al. 2015), PMID 25581030
  - nuoG (Rv3151), NADH-quinone oxidoreductase subunit G: site CGAGATGATG, experimental (Minch et al. 2015), PMID 25581030
- whiB1 (Rv3219), transcriptional regulator WhiB1: site CGAGACGATGACGTT, experimental (Minch et al. 2015), PMID 25581030
- whiB2 (Rv3260c), transcriptional regulator WhiB2: experimental (Minch et al. 2015), PMID 25581030
Operon starting at Rv3410c
  - Rv3413c, anti-sigma-D factor RsdA: experimental (Minch et al. 2015), PMID 25581030
- PE_PGRS57 (Rv3514), PE-PGRS family protein PE_PGRS57: site TCGACGAGGTGA, experimental (Minch et al. 2015), PMID 25581030
- Rv3613c, hypothetical protein: experimental (Minch et al. 2015), PMID 25581030
- Rv3728, membrane protein: site GACAAGATGAGG, experimental (Minch et al. 2015), PMID 25581030
- Rv3811, hypothetical protein: site CGAGCTGATG, experimental (Minch et al. 2015), PMID 25581030
